Reaction catalysed:
- a [peptide](out) + ATP + H2O = a [peptide](in) + ADP + phosphate + H(+)
Rhea reactions: a [oligopeptide](in) + ATP + H2O = a [oligopeptide](out) + ADP + phosphate + H(+) (RHEA:14429); a [peptide](out) + ATP + H2O = a [peptide](in) + ADP + phosphate + H(+) (RHEA:78459)

Swiss-Prot proteins (29 in 20 organisms):
- Bacillus subtilis (strain 168): oppD (P24136), oppF (P24137)
- Escherichia coli (strain K12): oppD (P76027), oppF (P77737), yejF (P33916)
- Haemophilus influenzae (strain ATCC 51907 / DSM 11121 / KW20 / Rd): oppD (P45052), oppF (P45051)
- Homo sapiens (Human): ABCB9 (Q9NP78)
- Lactococcus lactis subsp. cremoris (strain SK11): oppD (P50980), oppF (P0A2V5)
- Lactococcus lactis subsp. lactis (strain IL1403) (Streptococcus lactis): oppD (Q07733), oppF (P0A2V4)
- Mus musculus (Mouse): Abcb9 (Q9JJ59)
- Mycobacterium bovis (strain ATCC BAA-935 / AF2122/97): oppD (P63396)
- Mycobacterium tuberculosis (strain ATCC 25618 / H37Rv): oppD (P9WQJ5)
- Mycobacterium tuberculosis (strain CDC 1551 / Oshkosh): oppD (P9WQJ4)
- Mycoplasmoides genitalium (strain ATCC 33530 / DSM 19775 / NCTC 10195 / G37) (Mycoplasma genitalium): oppD (P47325), oppF (P47326)
- Mycoplasmoides pneumoniae (strain ATCC 29342 / M129 / Subtype 1) (Mycoplasma pneumoniae): oppD (P75552), oppF (P75551)
- Rattus norvegicus (Rat): Abcb9 (Q9QYJ4)
- Salmonella typhimurium (strain LT2 / SGSC1412 / ATCC 700720): oppD (P04285), oppF (P08007)
- Streptococcus mutans serotype c (strain ATCC 700610 / UA159): oppF (P72479)
- Streptococcus pyogenes serotype M1: oppF (P0A2V6)
- Streptococcus pyogenes serotype M18 (strain MGAS8232): oppF (Q8P2L5)
- Streptococcus pyogenes serotype M3 (strain ATCC BAA-595 / MGAS315): oppF (P0CZ32)
- Streptococcus pyogenes serotype M3 (strain SSI-1): oppF (P0CZ33)
- Streptococcus pyogenes serotype M6 (strain ATCC BAA-946 / MGAS10394): oppF (Q5XDU4)

This is EC 7.4.2.6, ABC-type oligopeptide transporter.
Other names: oligopeptide ABC transporter; oligopeptide permease; oligopeptide-transporting ATPase
Class: Translocases (EC 7.-.-.-) > Catalysing the translocation amino acids and peptides (EC 7.4.-.-) > Linked to the hydrolysis of a nucleoside triphosphate (EC 7.4.2.-)
Comments:
- An ATP-binding cassette (ABC) type transporter, characterized by the presence of two similar ATP-binding domains/proteins and two integral membrane domains/proteins.
- Does not undergo phosphorylation during the transport process.
- A bacterial enzyme that interacts with an extracytoplasmic substrate binding protein and mediates the import of oligopeptides of varying nature.
- The binding protein determines the specificity of the system. cf. EC 7.4.2.9.
- Formerly EC 3.6.3.23.
